Pathway: pentose phosphate pathway
Organism: Bacillus mycoides (strain KBAB4) (Bacillus weihenstephanensis)

Class: Carbohydrate degradation

Sub-pathway: D-ribose 5-phosphate from D-ribulose 5-phosphate (non-oxidative stage)
Step 1 of 1: Ribose-5-phosphate isomerase A, gene rpiA (BcerKBAB4_2596), UniProt A9VID8, EC 5.3.1.6
  aldehydo-D-ribose 5-phosphate = D-ribulose 5-phosphate [RHEA:14657]
  Function: Catalyzes the reversible conversion of ribose-5-phosphate to ribulose 5-phosphate.
  Evidence for the pathway: by sequence model
